A compound

Properties
  Formula: C26H47O9P(C5H8)n

Reactions
  UDP-glucuronate + this compound <=> UDP + Archaeal dolichyl beta-D-glucuronosyl-(1->4)-alpha-D-glucosyl phosphate (R12100, EC 2.4.1.356)

Classification
  Lipids > PR  Prenol lipids > PR03 Polyprenols > PR0308 Dolichol monophosphates

The compound described above: Archaeal dolichyl alpha-D-glucosyl phosphate
KEGG compound C22506
Also called: Dolichyl alpha-D-glucosyl phosphate

Cross-references
  PubChem: 497619865
